Organism: Xanthomonas campestris pv. campestris (strain B100)

Sub-pathway: L-glutamate 5-semialdehyde from L-glutamate
Step 2 of 2: Gamma-glutamyl phosphate reductase, gene proA (xcc-b100_1941), UniProt B0RS59, EC 1.2.1.41
  L-glutamate 5-semialdehyde + phosphate + NADP(+) = L-glutamyl 5-phosphate + NADPH + H(+) [RHEA:19541]
  Location: Cytoplasm
  Evidence for the pathway: by sequence model

Pathway: L-proline biosynthesis (amino-acid biosynthesis) in Xanthomonas campestris pv. campestris (strain B100).
